Subunit: CCND1
Organism: Homo sapiens

Complexes listed under this subunit:
- ODC-OAZ1-CCND1 complex: ODC1, CCND1, OAZ1 [CORUM; PMID 26172301]
- BETA2-Cyclin D1 complex: CCND1, NEUROD1 [CORUM, Compleat; PMID 11788592]